EC 5.1.3.18: GDP-mannose 3,5-epimerase (BRENDA)
Reaction: GDP-alpha-D-mannose = GDP-beta-L-galactose
Class: Isomerases > Racemases and epimerases > Acting on carbohydrates and derivatives
Synonyms: Epimerase, guanosine diphosphomannose, GDP-D-mannose:GDP-L-galactose epimerase, GDP-D-mannose 3,5-epimerase, GDP-mannose 3",5"-epimerase, GDP-D-mannose 3'',5''-epimerase, OsGME, GME, GDP-mannose-3',5'-epimerase, GDP-mannose 3',5'-epimerase, GME2, GME1, GDP-D-mannose-3',5'-epimerase, GDP-D-mannose 3',5'-epimerase
BRENDA pathways: ascorbate metabolism
KEGG pathways: Amino sugar and nucleotide sugar metabolism; Ascorbate and aldarate metabolism; Biosynthesis of secondary metabolites
MetaCyc pathways: GDP-L-galactose biosynthesis; L-ascorbate biosynthesis I (plants, L-galactose pathway); L-ascorbate biosynthesis II (plants, L-gulose pathway); VTC2 cycle; extended VTC2 cycle

Barber, G.A.; Hebda, P.A. GDP-D-mannose:GDP-L-galactose epimerase from Chlorella pyrenoidosa (1982), Methods Enzymol., 83, 522-525.
Organisms: Auxenochlorella pyrenoidosa
Substrates and products: GDP-D-mannose -> GDP-L-galactose (r)
KM: 0.096 mM for GDP-D-mannose; 0.097 mM for GDP-L-galactose
Molecular weight: 100000 Da (gel filtration)
pH optimum: 8.1
pH range: 7-9 (pH 7: 83% of maximal activity, pH 9: 88% of maximal activity)

Goudsmit, E.M.; Neufeld, E.F. Formation of GDP-L-galactose from GDP-D-mannose (1967), Biochem. Biophys. Res. Commun., 26, 730-735.
Organisms: Helix pomatia
Substrates and products: GDP-D-mannose -> GDP-L-galactose
Source tissue: albumen gland (secreting)

Hebda, P.A.; Behrman, E.J.; Barber, G.A. The guanosine 5'-diphosphate D-mannose:guanosine 5'-diphosphate L-galactose epimerase of Chlorella pyrenoidosa (1979), Arch. Biochem. Biophys., 194, 496-502.
Organisms: Auxenochlorella pyrenoidosa
Reaction and mechanism: GDP-alpha-D-mannose = GDP-beta-L-galactose (beta-L-galactopyranosyl phosphate is an intermediate)
Substrates and products: GDP-D-mannose -> GDP-L-galactose (r)
Inhibitors (-): CoCl2 (8 mM); ZnCl2 (8 mM)
KM: 0.096 mM for GDP-D-mannose; 0.097 mM for GDP-L-galactose
Molecular weight: 100000 Da (gel filtration)
pH optimum: 8.1
pH range: 7-9 (pH 7: 83% of maximal activity, pH 9: 88% of maximal activity)

Barber, G.A. Observations on the mechanism of the reversible epimerization of GDP-D-mannose to GDP-L-galactose by an enzyme from Chlorella pyrenoidosa (1979), J. Biol. Chem., 254, 7600-7603.
Organisms: Auxenochlorella pyrenoidosa
Reaction and mechanism: GDP-alpha-D-mannose = GDP-beta-L-galactose (epimerization proceeds via ene-diol intermediates)
Substrates and products: GDP-D-mannose -> GDP-L-galactose (r)

Wolucka, B.A.; Davey, M.W.; Boerjan, W. A high-performance liquid chromatography radio method for determination of L-ascorbic acid and guanosine 5'-diphosphate-L-galactose, key metabolites of the plant vitamin C pathway (2001), Anal. Biochem., 294, 161-168.
Organisms: Arabidopsis thaliana
Substrates and products: GDP-D-mannose <=> GDP-L-galactose
Specific activity: simple and accurate method to measure enzyme activity in plant tissues. The method can be used also to determine the dehydro-L-ascorbate/ascorbic acid ratio as well as the capacity of cells to regenerate ascorbic acid in its reduced form under different physiological conditions

Wolucka, B.A.; Van Montagu, M. GDP-mannose 3',5'-epimerase forms GDP-L-gulose, a putative intermediate for the de novo biosynthesis of vitamin C in plants (2003), J. Biol. Chem., 278, 47483-47490.
Organisms: Arabidopsis thaliana
Natural substrates and products: GDP-D-mannose <=> GDP-L-galactose (the enzyme catalyzes a reversible epimerization that precedes the committed step in the biosynthesis of vitamin C, resulting in the hydrolysis of the highly energetic glycosyl-diphosphoryl linkage. The plant enzyme undergoes a complex regulation and could control the carbonflux into the vitamin C pathway in response to the redox state of thecell, stress conditions, and GDP-sugar demand for the cell wall glycoprotein biosynthesis)
Substrates and products: GDP-D-mannose <=> GDP-L-galactose (the reaction mixture contains at equilibrium GDP-D-mannose, GDP-L-galactose and GDP-L-gulose in a ratio of 1:0.4:0.2)
Cofactors: NAD+ (stimulates); NADP+ (stimulates)
Inhibitors (-): GDP (potent competitive inhibitor); GDP-D-glucose (potent competitive inhibitor); GDP-L-fucose (complex type of inhibition, IC50: 0.07 mM); L-ascorbic acid (1 mM, 15% inhibition); L-galactono-1,4-lactone (1 mM, 14% inhibition); NADH; NADPH
IC50: 0.07 mM for GDP-L-fucose (complex type of inhibition, IC50: 0.07 mM)
KM: 0.0045 mM for GDP-D-mannose (native enzyme); 0.018 mM for GDP-D-mannose (recombinant enzyme with N-terminal His-tag); 0.031 mM for GDP-D-mannose (recombinant enzyme with N-terminal glutathione-S-transferase tag)
kcat: 0.007 s-1 for GDP-D-mannose (recombinant enzyme with N-terminal His-tag); 0.01 s-1 for GDP-D-mannose (recombinant enzyme with N-terminal glutathione-S-transferase tag); 0.041 s-1 for GDP-D-mannose (native enzyme)
Cloning: expression in Escherichia coli

Wolucka, B.A.; Persiau, G.; Van Doorsselaere, J.; Davey, M.W.; Demol, H.; Vandekerckhove, J.; Van Montagu, M.; Zabeau, M.; Boerjan, W. Partial purification and identification of GDP-mannose 3",5"-epimerase of Arabidopsis thaliana, a key enzyme of the plant vitamin C pathway (2001), Proc. Natl. Acad. Sci. USA, 98, 14843-14848.
Organisms: Arabidopsis thaliana
Protein: At5g28840 (Q93VR3)
Natural substrates and products: key enzyme of the plant vitamin C pathway
Subunits: dimer (2 * 42759, calculation from nucleotide sequence)
Molecular weight: 42759 Da (2 * 42759, calculation from nucleotide sequence); 84000 Da (gel filtration)
pI: 5.85-6.69
Cloning: expression in Escherichia coli
Purification: partial
Names used: GDP-mannose 3",5"-epimerase

Major, L.L.; Wolucka, B.A.; Naismith, J.H. Structure and function of GDP-mannose-3',5'-epimerase: an enzyme which performs three chemical reactions at the same active site (2005), J. Am. Chem. Soc., 127, 18309-18320.
Organisms: Arabidopsis thaliana
Substrates and products: GDP-alpha-D-mannose -> GDP-beta-L-galactose + GDP-beta-L-gulose
Crystal structure: sitting drop vapor diffusion method, structures of complexes of the enzyme with GDP-alpha-D-mannose, GDP-beta-L-galactose and a mixture of GDP-beta-L-gulose. Structure of native wild-type enzyme in complex with GDP-D-mannose, native GME K178R, SeMet GME K178E, native GME Y174F in complex with GDP-L-galactose and native GME K217A in complex with GDP-D-mannose
Cloning: expression in Escherichia coli
Names used: GDP-mannose-3',5'-epimerase; GME

Wolucka, B.A.; Goossens, A.; Inze, D. Methyl jasmonate stimulates the de novo biosynthesis of vitamin C in plant cell suspensions (2005), J. Exp. Bot., 56, 527-2538.
Organisms: Nicotiana tabacum
Natural substrates and products: methyl jasmonate stimulates the de novo biosynthesis of vitamin C in plant cell suspensions. This stimulation coincides with enhanced transcription of GDP-mannose 3'',5''-epimerase
Source tissue: TBY-2 cell

Watanabe, K.; Suzuki, K.; Kitamura, S. Characterization of a GDP-d-mannose 3'',5''-epimerase from rice (2006), Phytochemistry, 67, 338-346.
Organisms: Oryza sativa
Protein: GME-1 (A3C4S4)
Natural substrates and products: GDP-D-mannose -> GDP-L-galactose (key enzyme in biosynthesis of vitamin C in plants)
Substrates and products: GDP-D-mannose -> GDP-L-galactose + GDP-L-gulose
Activators (+): NAD+ (accelerates activity)
Inhibitors (-): GDP
KM: 0.00712 mM for GDP-D-mannose (without NAD+); 0.012 mM for GDP-D-mannose (in presence of 0.02 mM NAD+)
kcat: 0.03 s-1 for GDP-D-mannose (without NAD+); 0.127 s-1 for GDP-D-mannose (in presence of 0.02 mM NAD+)
pH optimum: 7.5-8 (in absence of NAD+); 8-8.5 (in presence of NAD+)
Temperature optimum: 20 °C (without NAD+); 25 °C (in presence of NAD+)
Cloning: expression as a fusion protein in Escherichia coli
Purification: recombinant
Names used: GDP-D-mannose 3'',5''-epimerase; OsGME

Gilbert, L.; Alhagdow, M.; Nunes-Nesi, A.; Quemener, B.; Guillon, F.; Bouchet, B.; Faurobert, M.; Gouble, B.; Page, D.; Garcia, V.; Petit, J.; Stevens, R.; Causse, M.; Fernie, A.R.; Lahaye, M.; Rothan, C.; Baldet, P. GDP-D-mannose 3,5-epimerase (GME) plays a key role at the intersection of ascorbate and non-cellulosic cell-wall biosynthesis in tomato (2009), Plant J., 60, 499-508.
Organisms: Solanum lycopersicum
Natural substrates and products: GDP-D-mannose -> GDP-L-galactose
Function: metabolism (GME is a central enzyme of the major ascorbate biosynthesis pathway in higher plants, it play a key role in the regulation of ascorbate biosynthesis in plants, adjusting the balance between ascorbate and cell-wall monosaccharide biosynthesis. GDP-D-mannose synthesis is the initial step in the pathway of ascorbate biosynthesis, and GDP-D-mannose is also a known precursor for the synthesis of D-mannose, L-fucose and L-galactose, and therefore for hemicelluloses such s the (galacto)glucomannans and for the pectin rhamnogalacturonan II)
Source tissue: leaf
Variants: construction of transgenic tomato lines RNAi-silenced for GME, RNAi silencing of GME in tomato effectively reduces ascorbate content in the plant, leading to ROS accumulation, leaf bleaching and developmental defects. Transgenic plants display strong alterations in cell-wall composition, with a considerable impact on plant and fruit mechanical properties, GME-silenced lines have increased fragility, phenotype, overview
Names used: GDP-D-mannose 3,5-epimerase; GME

Voxeur, A.; Gilbert, L.; Rihouey, C.; Driouich, A.; Rothan, C.; Baldet, P.; Lerouge, P. Silencing of the GDP-D-mannose 3,5-epimerase affects the structure and cross-linking of the pectic polysaccharide rhamnogalacturonan II and plant growth in tomato (2011), J. Biol. Chem., 286, 8014-8020.
Organisms: Solanum lycopersicum
Protein: cultivar West Virginia 106
Natural substrates and products: GDP-D-mannose -> GDP-L-galactose
Function: malfunction (silencing of the two GME genes in tomato leaves results in approximately a 60% decrease in terminal L-galactose content in the side chain A of rhamnogalacturonan II as well as in a lower capacity of rhamnogalacturonan II to perform in muro cross-linking)
Localisation: cytosol
Names used: GDP-D-mannose 3,5-epimerase; GME

Zhang, C.; Liu, J.; Zhang, Y.; Cai, X.; Gong, P.; Zhang, J.; Wang, T.; Li, H.; Ye, Z. Overexpression of SlGMEs leads to ascorbate accumulation with enhanced oxidative stress, cold, and salt tolerance in tomato (2011), Plant Cell Rep., 30, 389-398.
Organisms: Solanum lycopersicum
Protein: GME1 (C6K2K9), GME2 (C6K2L0) (GME1 (C6K2K9): isoform GME1; cultivar Ailsa Craig; GME2 (C6K2L0): isoform GME2; cultivar Ailsa Craig)
Substrates and products: GDP-D-mannose -> GDP-L-galactose
Function: physiological function (transgenic plants over-expressing isoform GME1 exhibit a significant increase in total ascorbic acid in leaves and red fruits compared with wild type plants and improved tolerance to methyl viologen, cold, and salt stresses); physiological function (transgenic plants over-expressing isoform GME2 exhibit a significant increase in total ascorbic acid in leaves and red fruits compared with wild type plants and improved tolerance to methyl viologen, cold, and salt stresses)
Localisation: cytoplasm
Source tissue: flower; flower (isoform GME2 transcript content is high in flowers); fruit; fruit (isoform GME2 transcript content is low in differential stages of fruits); leaf; leaf (isoform GME2 transcript content is high in leaves); root; root (isoform GME2 transcript content is low in leaves); stem; stem (isoform GME2 transcript content is moderate in leaves)
Molecular weight: 42460 Da (isoform GME1, calculated from amino acid sequence); 42550 Da (isoform GME2, calculated from amino acid sequence)
Names used: GDP-mannose 3',5'-epimerase; GME1 (isoform); GME2 (isoform)

Yang, X.Y.; Xie, J.X.; Wang, F.F.; Zhong, J.; Liu, Y.Z.; Li, G.H.; Peng, S.A. Comparison of ascorbate metabolism in fruits of two citrus species with obvious difference in ascorbate content in pulp (2011), J. Plant Physiol., 168, 2196-2205.
Organisms: Citrus sinensis, Citrus unshiu
Protein: var. Newhall and Dream [Citrus sinensis]; E9M5S1 (var. Egan No.2 and Guoqing No.1) [Citrus unshiu]
Natural substrates and products: GDP-alpha-D-mannose -> GDP-beta-L-galactose (GDP-D-mannose undergoes double epimerization catalyzed by GDP-D-mannose-3',5'-epimerase to form GDP-L-galactose) [Citrus sinensis]
Substrates and products: GDP-alpha-D-mannose -> GDP-beta-L-galactose [Citrus sinensis]
Function: metabolism (the enzyme is involved in the l-galactose pathway) [Citrus sinensis, Citrus unshiu]
Source tissue: fruit (quantitative enzyme expression analysis during fruit development and ripening in fruit pulp) [Citrus sinensis, Citrus unshiu]; fruit pulp (quantitative enzyme expression analysis during fruit development and ripening in fruit pulp) [Citrus unshiu]
Names used: GDP-D-mannose-3',5'-epimerase [Citrus sinensis, Citrus unshiu]; GME [Citrus sinensis, Citrus unshiu]

Li, J.; Cui, M.; Li, M.; Wang, X.; Liang, D.; Ma, F. Expression pattern and promoter analysis of the gene encoding GDP-D-mannose 3',5'-epimerase under abiotic stresses and applications of hormones by kiwifruit (2013), Sci. Hortic., 150, 187-194.
Organisms: Actinidia deliciosa, Actinidia rufa
Protein: GME (D3JYW9) (cv. qinmei, gene GME) [Actinidia deliciosa]; G1ETS7 (gene GME) [Actinidia rufa]
Function: metabolism (GDP-D-mannose 3',5'-epimerase catalyses a committed step in ascorbic acid biosynthesis) [Actinidia rufa, Actinidia deliciosa]; physiological function (GDP-D-mannose 3',5'-epimerase catalyses a committed step in ascorbic acid biosynthesis, ascorbic acid plays important roles in antioxidative defenses against environmental stresses in higher plants) [Actinidia rufa, Actinidia deliciosa]
Expression: down-regulated (the enzyme downregulated by gibberellin) [Actinidia deliciosa]; down-regulated (the enzyme is downregulated by gibberellin) [Actinidia rufa]; up-regulated (the enzyme is upregulated in the leaves by salicylic acid, wounding, cold, and heat) [Actinidia rufa]; up-regulated (the enzyme is upregulated in the leaves by salicylic acid, wounding, cold, and heatt) [Actinidia deliciosa]
Source tissue: leaf (real-time quantitative PCR GME expression analysis) [Actinidia rufa, Actinidia deliciosa]
Cloning: gene GME, promoter sequence determination and comparison, and of cis-acting elements involved in stress-responsive expression, Agrobacterium tumefaciens-mediated transient expression in Nicotiana tabacum cv. NC89 [Actinidia rufa, Actinidia deliciosa]
Names used: GDP-D-mannose 3',5'-epimerase [Actinidia rufa, Actinidia deliciosa]; GME [Actinidia rufa, Actinidia deliciosa]

Chen, Y.; Bu, J.; Zhao, Z.; Zhao, J.; Liu, M. Cloning and expression analysis of GDP-mannose-3,5-epimerase (ZjGME) from Ziziphus jujuba Mill (2016), Acta Hortic., 1116, 49-53 .
Organisms: Ziziphus jujuba
Source tissue: fruit (expression is low at pre-ripening stage and increases thereafter)
Subunits: x * 42400, calculated from sequence
pI: 5.8 (calculated from sequence)